HAGH (Homo sapiens): relations recorded in HumanCyc
These relations were computed from reaction records, so a cited paper may support only one of the underlying steps.

HAGH catalyses a step that precedes the step catalysed by ALOX15 [PMID 8376607]; CHAC1 [PMID 27913623]; CHAC2 [PMID 27913623]; GGT3P; GGT5 [PMID 1676842]; GGT6 [PMID 18357469]; GGT7 [PMID 18357469]; GLRX [PMID 2394726]; GPX1 [PMID 5549561, 6816802, 8204670]; GPX2 [PMID 8428933, 8550579, 15117945, 15802613, 17015272, 17015273]; GPX3 [PMID 3619451, 3668526]; GPX4 [PMID 7476373, 8550579, 12427732, 15117945, 15802613, 17015272 and 2 more]; GPX5; GPX6; GPX7 [PMID 22157330]; GPX8; GSTA1 [PMID 8431482]; GSTA2 [PMID 8431482]; GSTA3; GSTA4; GSTA5; GSTK1 [PMID 8244977, 8550579, 9380738, 9705753, 9755286, 10409626 and 2 more]; GSTM1; GSTM2; GSTM3.
HAGH catalyses a step that precedes the step catalysed by GSTM4 [PMID 31589826]; GSTM5; GSTO1 [PMID 10783391]; GSTO2; GSTP1; GSTT1; GSTT2; GSTZ1 [PMID 8244977, 8550579, 9380738, 9705753, 9755286, 10409626 and 3 more]; LDHD [PMID 8550579, 11955284, 12127981, 15117945]; LTC4S [PMID 1454853]; MGST1 [PMID 8244977, 8550579, 9380738, 9705753, 9755286, 10409626 and 2 more]; MGST2; MGST3; SQOR [PMID 22852582].
HAGH controls consumption of S-(2-hydroxyacyl)glutathione.
HAGH controls production of 2-hydroxy carboxylic acid.